HTH-type transcriptional regulator DctR (dctR, b3507, UniProt P37195)

Organism: Escherichia coli K-12 MG1655
General function: transcription, DNA-templated
Specific function: May act as a transcriptional regulator of dctA.

Gene Ontology:
Function: DNA binding; regulation of cellular carbohydrate catabolic process; sequence-specific DNA binding transcription factor activity; transcription, DNA-templated